Organism: Homo sapiens
Location: Membrane; Multi-pass membrane protein (Potential)
General function: Involved in transport
Specific function: Mediates the transport L-aspartate and L-glutamate in a sodium-independent manner
Domains: AA_permease (PF00324)

Associated metabolites
Sodium

Gene Ontology
Component: cell part; membrane
Function: amino acid transmembrane transporter activity; amine transmembrane transporter activity; transporter activity; active transmembrane transporter activity; transmembrane transporter activity
Process: amino acid transport; amine transport; establishment of localization; transmembrane transport; transport

References
PMID 14702039, PMID 15489334, PMID 11943479

Protein: Solute carrier family 7 member 13 (gene SLC7A13, UniProt Q8TCU3, HMDBP09077, locus 8q21.3); also called Sodium-independent aspartate/glutamate transporter 1, X-amino acid transporter 2